Mechanism of TEC inhibits GIOP mice osteoclast formation
Tectorigenin Ameliorates Glucocorticoid‐Induced Osteoporosis by Inhibiting the NF‐κB Signal Pathway and Modulating Treg‐Th17 Cell Balance. Peng Peng, et al. J Cell Mol Med. 2025 Jul;29(13). PMC12230194, F7

The mechanism of TEC inhibits GIOP mice osteoclast formation. Schematic representation of the molecular regulation of osteoclastogenesis induced by TEC and RANKL. TEC leads to attenuation of nuclear translocation and autoamplification of NFATc1 through inhibition of RANKL and RANK binding, MAPK and NF‐κB pathways and blockade of calcium oscillations. TEC attenuates nuclear translocation and auto‐amplification of NFATc1 by inhibiting RANKL and RANK binding, MAPK and NF‐κB pathways and blocking calcium oscillations. TRAF6, TNF receptor‐associated factor 6; MAPK, mitogen‐activated protein kinase; JNK, c‐Jun N‐terminal kinase; Erk, extracellular signal‐regulated kinase; NFATc1, nuclear factor 1 of activated T cells

Automatic matches of the figure's words to Homo sapiens gene names (unchecked): TH, TRAF6, NFATC1, CTSK
Automatic matches of the figure's words to Mus musculus gene names (unchecked): Th, Traf6, Nfatc1, Ctsk
